Organism: Mus musculus
Source: PhosphoSitePlus regulatory sites

Modified sites with a known effect (1):
- S1795 phosphorylation: KERQRLFsQGQDVSD | function: phosphorylation | process: signaling pathway regulation | note: inhibits AKT and IR phosphorylation thus regulating insulin signaling | PMID 34387373

Protein: Afdn (afadin, adherens junction formation factor)
Protein type: Cell adhesion; Motility/polarity/chemotaxis; Oncoprotein
UniProt: Q9QZQ1
